trehalose-6-phosphate synthase (Alpha,alpha-trehalose-phosphate synthase [UDP-forming], otsA, UniProt P31677)

Organism: Escherichia coli K-12
EC: 2.4.1.15

Function:
Involved in catalytic activity. Catalyzes the transfer of glucose from UDP-glucose to glucose-6-phosphate to form alpha,alpha-1,1 trehalose-6-phosphate. Acts with retention of the anomeric configuration of the UDP-sugar donor. Essential for viability of the cells at low temperatures and at elevated osmotic strength.

Reactions catalysed:
Uridine diphosphate glucose + Glucose 6-phosphate => Uridine 5'-diphosphate + Trehalose 6-phosphate + Hydrogen Ion
Uridine diphosphate glucose + Glucose 6-phosphate => α,α-Trehalose 6-phosphate + Uridine 5'-diphosphate + Hydrogen Ion